Schematic model describing a putative role of DDX11 in autophagy pathway regulation
Evidence of an unprecedented cytoplasmic function of DDX11, the Warsaw breakage syndrome DNA helicase, in regulating autophagy. Raffaella Bonavita, et al. Autophagy. 2025 Jun 1;21(11). PMC12674475, F5

Schematic model describing a putative role of DDX11 in autophagy pathway regulation. DDX11 exerts its function as a DNA helicase in the nuclear compartment. Within the cytoplasm, DDX11 cooperates with SQSTM1 and ATG16L1 to promote phagophore formation as well as the autophagic flux (bold green and blue dotted arrows, respectively; left side). Absence of DDX11 affects intracellular localization of the ATG16L1 autophagy precursor, which in turn impairs LC3 lipidation and autophagosome fusion with lysosomal compartment, ultimately reducing the autophagic flux (thin green and blue dotted arrows, respectively; right side)

Candidate Homo sapiens genes, from OCR of the figure and alias matching: DDX11, SQSTM1, ATG16L1
